EC 1.5.1.2: pyrroline-5-carboxylate reductase

Other names: P5CR
Class: Oxidoreductases (EC 1.-.-.-) > Acting on the CH-NH group of donors (EC 1.5.-.-) > With NAD(+) or NADP(+) as acceptor (EC 1.5.1.-)
Reaction catalysed:
- L-proline + NAD(+) = (S)-1-pyrroline-5-carboxylate + NADH + 2 H(+)
- L-proline + NADP(+) = (S)-1-pyrroline-5-carboxylate + NADPH + 2 H(+)
Rhea reactions: L-proline + NAD(+) = (S)-1-pyrroline-5-carboxylate + NADH + 2 H(+) (RHEA:14105); L-proline + NADP(+) = (S)-1-pyrroline-5-carboxylate + NADPH + 2 H(+) (RHEA:14109)
Comments:
- Also reduces 1-pyrroline-3-hydroxy-5-carboxylate to L-hydroxyproline.
Pathways recorded on its proteins:
- Amino-acid biosynthesis; L-proline biosynthesis; L-proline from L-glutamate 5-semialdehyde (62)
- Alkaloid biosynthesis (1)

Swiss-Prot proteins (63 in 51 organisms):
- Actinidia chinensis var. chinensis (Chinese soft-hair kiwi): CEY00_Acc23110 (O04016)
- Aquifex aeolicus (strain VF5): proC (O66553)
- Arabidopsis thaliana (Mouse-ear cress): PROC1 (P54904)
- Bacillus spizizenii (strain ATCC 23059 / NRRL B-14472 / W23) (Bacillus subtilis subsp. spizizenii): proH (E0TY11)
- Bacillus subtilis (strain 168): proH (P0CI77), proI (P54552), proG (Q00777)
- Bos taurus (Bovine): PYCR1 (Q58DT4), PYCR2 (Q17QJ7), PYCR3 (Q58D08)
- Caenorhabditis elegans: pycr-4 (Q20848)
- Corynebacterium glutamicum (strain ATCC 13032 / DSM 20300 / JCM 1318 / BCRC 11384 / CCUG 27702 / LMG 3730 / NBRC 12168 / NCIMB 10025 / NRRL B-2784 / 534): proC (P0C1E4)
- Corynebacterium melassecola: proC (P0C1E5)
- Danio rerio (Zebrafish) (Brachydanio rerio): pycr3 (Q5SPD7)
- Dictyostelium discoideum (Social amoeba): pycr1 (Q54IL7), pycr2 (Q55E34)
- Escherichia coli (strain K12): proC (P0A9L8)
- Glycine max (Soybean) (Glycine hispida): P17817
- Haemophilus influenzae (strain ATCC 51907 / DSM 11121 / KW20 / Rd): proC (P43869)
- Helicobacter pylori (strain ATCC 700392 / 26695) (Campylobacter pylori): proC (O25773)
- Helicobacter pylori (strain J99 / ATCC 700824) (Campylobacter pylori J99): proC (Q9ZK56)
- Homo sapiens (Human): PYCR1 (P32322), PYCR2 (Q96C36), PYCR3 (Q53H96)
- Kluyveromyces lactis (strain ATCC 8585 / CBS 2359 / DSM 70799 / NBRC 1267 / NRRL Y-1140 / WM37) (Yeast) (Candida sphaerica): PRO3 (Q6CR99)
- Lophium arboricola (Zalerion arboricola): P5CR (Q12740)
- Macaca fascicularis (Crab-eating macaque) (Cynomolgus monkey): PYCR2 (Q4R6W7), PYCR3 (Q4R531)
- Methanobrevibacter smithii: proC (P22350)
- Methanosarcina acetivorans (strain ATCC 35395 / DSM 2834 / JCM 12185 / C2A): proC (Q9HH99)
- Mus musculus (Mouse): Pycr1 (Q922W5), Pycr2 (Q922Q4), Pycr3 (Q9DCC4)
- Mycobacterium leprae (strain TN): proC (P46725)
- Mycobacterium tuberculosis (strain ATCC 25618 / H37Rv): proC (P9WHU7)
- Mycobacterium tuberculosis (strain CDC 1551 / Oshkosh): proC (P9WHU6)
- Neurospora crassa (strain ATCC 24698 / 74-OR23-1A / CBS 708.71 / DSM 1257 / FGSC 987): pro-1 (Q12641)
- Pasteurella multocida (strain Pm70): proC (Q9CPE8)
- Penicillium fellutanum: phqD (L0E163)
- Pisum sativum (Garden pea) (Lathyrus oleraceus): PROC (Q04708)
- Pongo abelii (Sumatran orangutan) (Pongo pygmaeus abelii): PYCR1 (Q5R9X6), PYCR2 (Q5RAQ3)
- Pseudomonas aeruginosa (strain ATCC 15692 / DSM 22644 / CIP 104116 / JCM 14847 / LMG 12228 / 1C / PRS 101 / PAO1): proC (P22008)
- Rattus norvegicus (Rat): Pycr2 (Q6AY23), Pycr3 (Q5PQJ6)
- Saccharomyces cerevisiae (strain ATCC 204508 / S288c) (Baker's yeast): PRO3 (P32263)
- Schizosaccharomyces pombe (strain 972 / ATCC 24843) (Fission yeast): pro3 (Q9P7Y7)
- Shigella flexneri: proC (P0A9L9)
- Staphylococcus aureus (strain COL): proC (Q5HFR9)
- Staphylococcus aureus (strain MRSA252): proC (Q6GGJ5)
- Staphylococcus aureus (strain MSSA476): proC (Q6G961)
- Staphylococcus aureus (strain MW2): proC (Q7A0U1)
- Staphylococcus aureus (strain Mu50 / ATCC 700699): proC (Q99TZ0)
- Staphylococcus aureus (strain N315): proC (Q7A5G8)
- Staphylococcus epidermidis (strain ATCC 12228 / FDA PCI 1200): proC (Q8CP51)
- Staphylococcus epidermidis (strain ATCC 35984 / DSM 28319 / BCRC 17069 / CCUG 31568 / BM 3577 / RP62A): proC (Q5HP48)
- Staphylococcus haemolyticus (strain JCSC1435): proC (Q4L6K3)
- Staphylococcus saprophyticus subsp. saprophyticus (strain ATCC 15305 / DSM 20229 / NCIMB 8711 / NCTC 7292 / S-41): proC (Q49XV0)
- Synechocystis sp. (strain ATCC 27184 / PCC 6803 / Kazusa): proC (P74572)
- Thermus thermophilus (strain ATCC BAA-163 / DSM 7039 / HB27): proC (P54893)
- Treponema pallidum (strain DSM 117211 / Nichols): proC (P27771)
- Vibrio alginolyticus: proC (P52053)
- Xenopus laevis (African clawed frog): pycr3 (A1L2Q8)
